Organism: Homo sapiens

Receptors in cell-cell communication lists:
- ITGB3 (Integrin beta-3): listed by CellTalkDB, Cellinker (via LIANA), EMBRACE (via LIANA), LIANA consensus, LRdb, OmniPath ligrecextra, Ramilowski 2015, iTALK; literature supported; PMID 7593198, 11864709
- ITGB5 (Integrin beta-5): listed by CellTalkDB, Cellinker (via LIANA), EMBRACE (via LIANA), LIANA consensus, LRdb, OmniPath ligrecextra, Ramilowski 2015, iTALK; literature supported; PMID 10579726, 16189514
- H3BM21: listed by OmniPath ligrecextra

Ligand: ITGB3BP
Protein name: Centromere protein R